Reaction class: C1b-C2y:*-C5x:C1c+C5a-C2x+C5a; C1c-C2x:O1a-*:C1b+C1b-C1x+C2y; C6a-C5x:O6a+*-*+C2y:C1b+O6a-C1x+O5x
KEGG reaction class RC01431 (atom-type changes at the reaction centre, the different atoms and the matched atoms)

Substrate-product pairs:
* 3-Hydroxypimeloyl-CoA / 6-Oxocyclohex-1-ene-1-carbonyl-CoA

Reactions:
* 6-Oxocyclohex-1-ene-1-carbonyl-CoA + 2 H2O <=> 3-Hydroxypimeloyl-CoA (R05594)

Pathways:
* Benzoate degradation (rn00362)
* Metabolic pathways (rn01100)
* Microbial metabolism in diverse environments (rn01120)
* Degradation of aromatic compounds (rn01220)

Orthologs:
* 6-oxocyclohex-1-ene-carbonyl-CoA hydrolase [EC:3.7.1.21] (K07539)
